Curated chemical-gene interactions, Comparative Toxicogenomics Database
Organism: Homo sapiens

The compound affects the expression of mRNA:
- AKR1C1, BTG2, CEBPD, CXCL2, CYP2A13, ETV4, EWSR1, FKBP5, FOS, GADD45A, HNRNPF, JUNB, JUND, LMNB1, MAP2K1, MAT2A, NFKBIA, PHB1, PPIB, RAF1, RARG, RBM39, RND3, SUMO1, TGFA, UQCRC2, VEGFA (PMID 15387888)

The compound results in increased expression of mRNA:
- AKR1C1, CYP2A13 (PMID 18214805)

Compound: quinomethionate (MeSH C005266)
